Automatic matches of the figure's words to Homo sapiens gene names (unchecked): ABCD1

Caption: Simplified JA (jasmonic acid) biosynthetic and metabolic pathways and intracellular flux in Arabidopsis. The blue arrows represent the octadecane pathway, the green arrows represent the parallel hexadecane pathway, and the yellow arrows represent the OPR3-independent pathway. Biologically inactive JA derivatives are shown in red. Biosynthetic and metabolic enzymes, as well as transporters are boxed. 13-LOX, 13-lipoxygenase; AOS, allene oxide synthase; AOC, allene oxide cyclase; OPR, OPDA reductase; ACS, acyl-CoA synthetases; JAR1, JA-amido synthetase; IAR3 and ILL6, two JA amidohydrolases; JMT, JA methyl transferase; MJE, MeJA esterase; JAO, JA oxidase; JOX, jasmonate induced oxidase; CYP94B3, JA-Ile-12-hydroxylase; CYP94C1, 12-OH-JA-Ile carboxylase; JASSY, OPDA transporter; CTS, ABC transporter COMATOSE; JAT, jasmonate transporter. dnOPDA, dinor-oxo-phytodienoic acid; tnOPDA, tetranor-OPDA; OPC-8, 8-[3-oxo-2-{pent-2-enyl}cyclopentyl]octanoic acid; OPC-6, 6-[3-oxo-2-{pent-2-enyl}cyclopentyl]hexanoic acid; OPC-4, 4-[3-oxo-2-{pent-2-enyl}cyclopentyl]butanoic acid; 4,5-ddh-JA, 4,5-didehydro-jasmonate; JA-Ile, (+)-7-iso-Jasmonoyl-L-isoleucine.
Paper: Jasmonic Acid Signaling and Molecular Crosstalk with Other Phytohormones. Hai Liu, et al. Int J Mol Sci. 2021 Mar;22(6):2914. PMC8000993, F1
Pathway figure: Simplified JA (jasmonic acid) biosynthetic and metabolic pathways and intracellular flux in Arabidopsis
